Compound: 3,7-Di-O-methylquercetin
KEGG compound C01265
Also called: 3',4',5-Trihydroxy-3,7-dimethoxyflavone

[Properties]
Formula: C17H14O7
Exact mass: 330.0740
Mol weight: 330.29

[Reactions]
S-Adenosyl-L-methionine + 3,7-Di-O-methylquercetin <=> S-Adenosyl-L-homocysteine + 3,7,4'-Tri-O-methylquercetin (R03456, EC 2.1.1.83)
S-Adenosyl-L-methionine + 3-O-Methylquercetin <=> S-Adenosyl-L-homocysteine + 3,7-Di-O-methylquercetin (R05323, EC 2.1.1.82)

[Pathways]
Flavone and flavonol biosynthesis (map00944)
Biosynthesis of secondary metabolites (map01110)

[Classification]
Lipids > PK  Polyketides > PK12 Flavonoids > PK1211 Flavones and Flavonols
Phytochemical compounds > Flavonoids > Flavonoids > Flavonols

[Cross-references]
CAS: 2068-02-2
PubChem: 4484
LIPIDMAPS: LMPK12112731
KNApSAcK: C00004638
NIKKAJI: J885K
